References for The Stacked Imidazole I-Quartet Superstructure Channel (I-Quartet) Family (TC 1.D.96)

Kocsis, I., M. Sorci, H. Vanselous, S. Murail, S.E. Sanders, E. Licsandru, Y.M. Legrand, A. van der Lee, M. Baaden, P.B. Petersen, G. Belfort, and M. Barboiu. (2018). Oriented chiral water wires in artificial transmembrane channels. Sci Adv 4: eaao5603.
Licsandru, E., I.M. Andrei, A. van der Lee, and M. Barboiu. (2021). Self-Assembled H-Bonding Superstructures for Alkali Cation and Proton Transport. Front Chem 9: 678962.